L-arginine degradation via AST pathway in Escherichia coli (strain K12)

Class: Amino-acid degradation

Sub-pathway: L-glutamate and succinate from L-arginine
Step 1 of 5: Arginine N-succinyltransferase, gene astA (b1747), UniProt P0AE37, EC 2.3.1.109
  succinyl-CoA + L-arginine = N(2)-succinyl-L-arginine + CoA + H(+) [RHEA:15185]
Step 2 of 5: N-succinylarginine dihydrolase, gene astB (b1745), UniProt P76216, EC 3.5.3.23
  N(2)-succinyl-L-arginine + 2 H2O + 2 H(+) => N(2)-succinyl-L-ornithine + 2 NH4(+) + CO2 [RHEA:19533] PMID:15703173
  Evidence for the pathway: curator inference (PMID:15703173)
Step 3 of 5: Succinylornithine transaminase, gene astC (b1748), UniProt P77581, EC 2.6.1.81
  N(2)-succinyl-L-ornithine + 2-oxoglutarate => N-succinyl-L-glutamate 5-semialdehyde + L-glutamate [RHEA:16953] PMID:9696779
  Cofactors: pyridoxal 5'-phosphate
  Evidence for the pathway: experimental (PMID:9696779)
Step 4 of 5: N-succinylglutamate 5-semialdehyde dehydrogenase, gene astD (b1746), UniProt P76217, EC 1.2.1.71
  N-succinyl-L-glutamate 5-semialdehyde + NAD(+) + H2O => N-succinyl-L-glutamate + NADH + 2 H(+) [RHEA:10812] PMID:15808744, PMID:9696779
  decanal + NAD(+) + H2O = decanoate + NADH + 2 H(+) [RHEA:44104] PMID:15808744
  succinate semialdehyde + NAD(+) + H2O = succinate + NADH + 2 H(+) [RHEA:13217] PMID:15808744
  Function: Catalyzes the NAD-dependent reduction of succinylglutamate semialdehyde into succinylglutamate (Probable). Also shows in vitro activity with decanal or succinic semialdehyde as the electron donor and NAD as the electron acceptor. No activity is detected with NADP as the electron acceptor. Therefore, is an aldehyde dehydrogenase with broad substrate specificity (PubMed:15808744).
  Evidence for the pathway: experimental (PMID:9696779)
Step 5 of 5: Succinylglutamate desuccinylase, gene astE (b1744), UniProt P76215, EC 3.5.1.96
  N-succinyl-L-glutamate + H2O => L-glutamate + succinate [RHEA:15169] PMID:9696779
  Cofactors: Zn(2+)
  Evidence for the pathway: curator inference (PMID:9696779)
